MNXR170968: reaction in the MetaNetX namespace

Reaction: reduced [NADPH--hemoprotein reductase] (MNXM1090405) + O2 (MNXM735438) + alpha-nootkatol (MNXM746655) = oxidized [NADPH--hemoprotein reductase] (MNXM1090406) + (+)-nootkatone (MNXM64894) + 2 H2O (WATER)
Not balanced or not checked.
Compounds:
- reduced [NADPH--hemoprotein reductase] (MNXM1090405; rheaG:11964)
- O2 (MNXM735438; chebi:15379), O2, charge 0, SMILES O=O
- alpha-nootkatol (MNXM746655; chebi:142043), C15H24O, charge 0, SMILES C=C(C)[C@@H]1CCC2=C[C@H](O)C[C@@H](C)[C@]2(C)C1
- oxidized [NADPH--hemoprotein reductase] (MNXM1090406; rheaG:11965)
- (+)-nootkatone (MNXM64894; chebi:81377), C15H22O, charge 0, SMILES C=C(C)[C@@H]1CCC2=CC(=O)C[C@@H](C)[C@]2(C)C1
- H2O (WATER; mnx:WATER), H2O, charge 0, SMILES [H]O[H]

The same reaction in each source database:
- Rhea 57668: alpha-nootkatol + reduced [NADPH--hemoprotein reductase] + O2 = (+)-nootkatone + oxidized [NADPH--hemoprotein reductase] + 2 H2O + H(+)
